DUMP biosynthesis in Sphingopyxis alaskensis (strain DSM 13593 / LMG 18877 / RB2256) (Sphingomonas alaskensis)

Class: Pyrimidine metabolism

Sub-pathway: dUMP from dCTP (dUTP route)
Step 1 of 2: dCTP deaminase, gene dcd (Sala_0762), UniProt Q1GV40, EC 3.5.4.13
  dCTP + H2O + H(+) = dUTP + NH4(+) [RHEA:22680]
  Evidence for the pathway: by sequence model
